EC 3.2.1.49, alpha-N-acetylgalactosaminidase (SABIO-RK enzyme)
Other names: alpha-N-acetyl-D-galactosaminide N-acetylgalactosaminohydrolase; alpha-acetylgalactosaminidase; N-acetyl-alpha-D-galactosaminidase; N-acetyl-alpha-galactosaminidase; alpha-NAGAL; alpha-NAGA; alpha-GalNAcase
Class: Hydrolases > Glycosidases > Hydrolysing O-glycosyl compounds

Reactions measured:
- N-Acetylgalactosamine + Globoside <-> H2O + N-Acetyl-D-galactosaminyl-N-Acetyl-D-galactosaminyl-1,3-D-galactosyl-1,4-D-galactosyl-1,4-D-glucosylceramide
- H2O + 4-Methylumbelliferyl-alpha-D-galactoside <-> alpha-D-Galactose + 4-Methylumbelliferone
- H2O + o-Nitrophenyl-alpha-N-acetylgalactosaminide <-> N-Acetylgalactosamine + o-Nitrophenol
- H2O + Globotriaose <-> alpha-D-Galactose + beta-D-Galactosyl-1,4-beta-D-glucopyranose
- H2O + Globopentaose <-> N-Acetylgalactosamine + N-Acetyl-D-galactosaminyl-1,3-D-galactosyl-1,4-D-galactosyl-1,4-D-glucopyranose
- H2O + Trihexosylceramide <-> alpha-D-Galactose + beta-D-Galactosyl-1,4-beta-D-glucosylceramide
- H2O + p-Nitrophenyl-N-acetyl-alpha-D-galactosaminide <-> N-Acetylgalactosamine + p-Nitrophenol